Sargassum herb
KEGG drug D09234

[Properties]
- Source: Sargassum fusiforme, Sargassum pallidum, Sargassum tortile, Sargassum fulvellum, Sargassum thunbergii, Sargassum kjellmanianum, Sargassum
- Component: Alginic acid, Crude protein, Iodine, Iron, Calcium, Sulfur

[Classification]
- Risk category of Japanese OTC drugs > Third-class OTC drugs > Crude drugs > Sargassum herb
- Crude drugs > Algae > Brown algae

[Comment]
- Sargassaceae Sargassum whole herb

[Cross-references]
- PubChem: 96025914
